# curli production assembly/transport component CsgG
KEGG ortholog K06214
Symbol: csgG

## Functional classification
* KEGG Orthology (KO) > Brite Hierarchies > Protein families: signaling and cellular processes > Secretion system
* Secretion system > Extracellular nucleation-precipitation pathway > Curli assembly protein

## Genes in model organisms
* Escherichia coli K-12 MG1655: csgG

## Cross-references
* COG: COG1462

## References
* Barnhart MM and Chapman MR. Curli biogenesis and function. Annu Rev Microbiol 60:131-47 (2006) doi:10.1146/annurev.micro.60.080805.142106
* Epstein EA et al. Spatial clustering of the curlin secretion lipoprotein requires curli fiber assembly. J Bacteriol 191:608-15 (2009) doi:10.1128/JB.01244-08
